# Methyl aminolevulinate
KEGG drug D08204

[Properties]
- Formula: C6H11NO3
- Exact mass: 145.0739
- Mol weight: 145.16

[Efficacy]
- Antineoplastic, Photosensitizer

[Classification]
- Anatomical Therapeutic Chemical (ATC) classification > L ANTINEOPLASTIC AND IMMUNOMODULATING AGENTS > L01 ANTINEOPLASTIC AGENTS > L01X OTHER ANTINEOPLASTIC AGENTS > L01XD Sensitizers used in photodynamic/radiation therapy > L01XD03 Methyl aminolevulinate

[Comment]
- ATC code: L01XD03
- Chemical structure group: DG00707

[Cross-references]
- CAS: 33320-16-0
- PubChem: 96024892
- LigandBox: D08204
